Organism: Mus musculus

Ligands in cell-cell communication lists:
Bgn (Biglycan): listed by Cain 2020, LIANA mouse consensus, OmniPath ligrecextra, Skelly 2018; PMID 32196115
Hsp90b1 (Endoplasmin): listed by Cain 2020, LIANA mouse consensus, OmniPath ligrecextra; PMID 32196115, 11584270
Vcan (Versican core protein): listed by Cain 2020, LIANA mouse consensus, Skelly 2018
Hmgb1 (High mobility group protein B1): listed by CellTalkDB, NicheNet v1; predicted; PMID 19264983
Cd14 (Monocyte differentiation antigen CD14): listed by LIANA mouse consensus
E0CZC0: listed by OmniPath ligrecextra; PMID 32196115

Receptor: Tlr1
Protein name: Toll-like receptor 1